OptFlux repository model iCyj826: Pentose and glucuronate interconversions
Organism: an organism that the file does not name
2 reactions and 2 genes.
The model file names no subsystems; reactions are grouped by the subsystem or pathway that their identifiers have in BiGG, VMH, KEGG or MetaCyc, so a group may be only a fragment of its pathway.

reaction | equation | compartment | EC | gene rule | PMID
UTP:alpha-D-glucose-1-phosphate uridylyltransferase | H+ + UTP + Glucose-1-phosphate <=> PPi + UDP-glucose | cytosol | 2.7.7.9 | Cyan7822_1062 | -
UDPglucose:NAD+ oxidoreductase | H2O + 2 NAD + UDP-glucose <=> 2 NADH + 3 H+ + UDPglucuronate | cytosol | 1.1.1.22 | Cyan7822_5295 | -